DSE4 (SGD:S000005350)
GO-CAM causal activity model. Organism: Saccharomyces cerevisiae S288C.

Annotated activities:
- DSE4 has glucan endo-1,3-beta-D-glucosidase activity [genetic interaction: PMID 12455695]
- DSE4 acts in septum digestion after cytokinesis [mutant phenotype: PMID 16328626]
Other statements:
- DSE4 (located in cell septum) [direct assay: PMID 12455695]
- DSE4 (located in cellular bud neck) [high throughput direct assay: PMID 26928762]
- DSE4 (located in fungal-type cell wall) [direct assay: PMID 11935221]